Text mining of the figure suggests these Homo sapiens genes: BMP7, SMAD5, SMAD1, ID1, ATF2

Caption: Model of BMP7 signaling in the NZ. BMP7 preferentially functions through the JNK signaling pathway to promote proliferation in the nephron progenitor compartment. The SMAD machinery is silent at the transcriptional level in cap mesenchyme, but becomes increasingly activated as cells progress to the renal vesicle stage and beyond.
Paper: BMP7 promotes proliferation of nephron progenitor cells via a  JNK-dependent mechanism. Ulrika Blank, et al. Development. 2009 Nov 1;136(21):3557-3566. PMC2761106, F8
Pathway figure: BMP7 signaling in the NZ
